Compound: beta-L-Fucopyranose
KEGG compound C20836
Also called: beta-L-Fucose

## Properties
  Formula: C6H12O5
  Exact mass: 164.0685
  Mol weight: 164.16

## Reactions
  alpha-L-Fucopyranose <=> beta-L-Fucopyranose (R10764, EC 5.1.3.29)
  beta-L-Fucopyranose + NADP+ <=> L-Fucono-1,5-lactone + NADPH + H+ (R13105, EC 1.1.1.435)
  L-Fucose <=> beta-L-Fucopyranose (R13144)

## Pathways
  Fructose and mannose metabolism (map00051)
  Metabolic pathways (map01100)
  Microbial metabolism in diverse environments (map01120)

## Cross-references
  PubChem: 254741302
  PDB-CCD: FUL[PDBj]
